FABP3
Type: protein
Organism: Homo sapiens
Identifier: P05413
Protein name: Fatty acid-binding protein, heart

Curated causal relations that act on it:
- TFEB (Transcription factor EB) increases the expression of FABP3 by transcriptional regulation (indirect).
  Evidence (PMID 32978159): On the contrary, proteins increasing the most included those degraded by autophagy (e.g., SQSTM1/p62 and GABARAPL2